The HP1 Holin (HP1 Holin) Family (TC 1.E.7)
===========================================

Transporter Classification Database family. Class 1: Channels/Pores; subclass 1.E: Holins. Superfamily: Holin Holin II Superfamily.

See 1.E for a generalized description of Holins.

The NucE protein in Serratia marcescens shows homology to phage holin proteins involved in releasing lysozyme to the peptidoglycan of Gram-negative bacteria. The protein contains two characteristic TMSs with a positively charged C-terminus. When the nucC operon carrying the nucEDC genes is placed in the Escherichia coli chromosome, NucE functions as a holin. Additionally, NucE can complement lysis-defective bacteriophage mutants to allow for plaque formation and release of phage. Although NucE can function as a holin it is not involved in the transport of nuclease, an extracellular protein encoded by the nucA gene.

The proteins of 1.E.7 show some sequence similarity with those of family 1.E.1